Curated chemical-gene interactions, Comparative Toxicogenomics Database
Organism: Rattus norvegicus

Interactions in context:
- the compound inhibits the reaction [nitrofen results in increased expression of TTF1 mRNA] (PMID 25487476)

Effects on cell and tissue processes:
- the compound inhibits the reaction [nitrofen results in increased cell population proliferation], in Lung (PMID 25487476)

Compound: Bombesin (MeSH D001839)
